INTS6-AS1 (Homo sapiens): relations recorded in Comparative Toxicogenomics Database

INTS6-AS1 is affected by aristolochic acid A [PMID 33212167]; entinostat [PMID 26272509]; methylmercury chloride [PMID 28001369]; trichostatin A [PMID 26272509]; valproic acid [PMID 26272509].